Organism: Drosophila melanogaster

Steps in order:

Step 1. Full-length GD is cleaved by an unknown protease
Inputs: GD full-length
Outputs: ProGD + GD
Compartment: extracellular region
Catalysed by: unknown protein, serine-type endopeptidase activity (EC 3.4.21.-)
During early embryonic patterning, Toll (TL) is required for establishing the dorsoventral axis. The TL signal is initiated by activation of its ligand Spatzle (SPZ) by a serine protease cascade. Activation of this cascade is regulated by the probable chaperone protein Windbeutel (WBL) and by Pipe (PIP), a heparan-sulphanotransferase that has been proposed to create a heparin-modified proteoglycan that is required for local activation of the cascade. PIP is the only dorsoventral factor to be expressed on the ventral side of the embryo and is thought to be the key in activating the cascade. The full-length serine protease zymogen, Gastrulation Defective (GD) is cleaved between Arg136 and Lys137. This separates the inhibitory prodomain from the now active mature enzyme. How GD is activated remains uncertain, although a direct interaction with Nudel (NDL) or autoproteolytic processing cannot be ruled out.
Evidence (PubMed): 11296245, 11493599, 11350927, 12493753
Followed by: step 2

Step 2. Full-length SNK is cleaved by GD serine protease
Inputs: SNK full-length
Outputs: SNK + ProSNK
Compartment: extracellular region
Catalysed by: GD, serine-type endopeptidase activity (EC 3.4.21.-)
In dorsoventral patterning, the full-length serine protease zymogen, Snake (SNK), is cleaved by active Gastrulation Defective (GD) serine protease between residues Leu185 and Ile186. The removal of the prodomain results in an active SNK protease.
Evidence (PubMed): 11296245, 11350927, 12493753
Followed by: step 3

Step 3. Full-length EA is cleaved by SNK serine protease
Inputs: EA full-length
Outputs: ProEA + EA
Compartment: extracellular region
Catalysed by: SNK, serine-type endopeptidase activity (EC 3.4.21.-)
In dorsoventral patterning, the full-length serine protease zymogen, Easter (EA) is cleaved by active serine protease, Snake (SNK), between residues Arg127 and Ile128. The removal of the inhibitory prodomain results in an active EA serine protease.
Evidence (PubMed): 11296245, 11350927, 12493753
Followed by: step 4

Step 4. Full-length SPZ dimer is cleaved by EA/SPE serine protease
Inputs: SPZ full-length dimer
Outputs: ProSPZ:SPZ dimer
Compartment: extracellular region
Catalysed by: EA/SPE, serine-type endopeptidase activity (EC 3.4.21.-)
In dorsoventral patterning, the trypsin-like serine protease Easter (EA) is known to cleave full-length Spatzle (SPZ) dimer between residues Arg220 and Val221. This frees the Pro-domain and the C-terminal SPZ dimer aka C-106. In the innate immunity response, the serine protease cleavage enzyme is the Spatzle-processing enzyme aka SPE (CG16705). The Pro-domains and the SPZ dimer remain associated after cleavage.
Where:
  SPZ full-length dimer = complex of 2 SPZ full-length
  ProSPZ:SPZ dimer = complex of SPZ dimer, 2 ProSPZ
  SPZ dimer = complex of 2 SPZ
  EA/SPE = any of EA, SPE
Evidence (PubMed): 8026333, 9533958, 16399077, 17324925, 16996061
Followed by: step 7, step 5

Step 5. ProSPZ:SPZ dimer binds to TL receptor at the plasma membrane
Inputs: ProSPZ:SPZ dimer [extracellular region] + TL [plasma membrane]
Outputs: 2 ProSPZ [extracellular region] + SPZ dimer:TL [plasma membrane]
On binding to the Toll (TL) receptor ectodomain, Spatzle (SPZ) dimer sheds its Pro-domains. The SPZ dimer binds to the TL ectodomain at its N-terminus.
Where:
  SPZ dimer:TL = complex of SPZ dimer, TL
Evidence (PubMed): 18347020, 17324925
Followed by: step 6

Step 6. SPZ dimer bound TL dimerises at the plasma membrane
Inputs: 2 SPZ dimer:TL
Outputs: SPZ dimer:TL dimer:SPZ dimer
Compartment: plasma membrane
The binding of a Spatzle (SPZ) dimer to the N-terminus of the Toll (TL) receptor ectodomain triggers a conformational change in TL. This results in two discrete regions of the TL receptor ectodomains, one near the N-terminus and the other in the juxtamembrane region, to interact, inducing dimerisation and forming a 2:2 complex. The transmembrane segments of the receptor chains will be forced into close proximity forming additional favourable interactions which stabilise the dimer.
Where:
  SPZ dimer:TL dimer:SPZ dimer = complex of 2 SPZ dimer:TL
Evidence (PubMed): 18347020, 15795223, 12872120, 15197269
Followed by: Adaptor protein complex binds to TL receptor at the plasma membrane
Leads on, in another pathway, to: MYD88:TUB binds to TL receptor; WEK and MYD88:TUB bind to the TL receptor

Step 7. SPN27A binds to and inhibits EA protease activity
Inputs: SPN27A + EA
Outputs: EA:SPN27A
Compartment: extracellular region
In dorsoventral patterning, the serpin SPN27A binds to Easter (EA) serine protease. This complex inhibits Spatzle (SPZ) dimer processing.
Where:
  EA:SPN27A = complex of SPN27A, EA
Evidence (PubMed): 14667416

Step 8. MYD88 binds to TUB
Inputs: MYD88 + TUB
Outputs: MYD88:TUB
Compartment: cytosol
In close proximity to the plasma membrane, the adaptor proteins MYD88 and Tube (TUB) bind together through their death domains.
Where:
  MYD88:TUB = complex of MYD88, TUB
Evidence (PubMed): 14685264
Followed by: Adaptor protein complex binds to TL receptor at the plasma membrane
Leads on, in another pathway, to: MYD88:TUB binds to TL receptor; WEK and MYD88:TUB bind to the TL receptor

Members (sub-pathways included) (11): Myd88, SPE, Spn27A, Tl, ea, gd, pll, snk, spz, tub, wek

Name of the pathway: Formation of the trans-membrane 'signalling complex'
Reactome R-DME-209442

Parent pathway: Toll pathway
Contains the pathways:
- Adaptor protein complex binds to TL receptor at the plasma membrane (followed by: PLL kinase binds to TUB in the TL receptor 'signalling complex')
- PLL kinase binds to TUB in the TL receptor 'signalling complex'

Spatzle (SPZ) dimer binding leads to Toll (TL) receptor homodimerisation and activation.
Evidence (PubMed): 15229471, 15199954